Biosynthesis of sorbicillin in Penicillium rubens Wisconsin 54-1255

Organism: Penicillium rubens Wisconsin 54-1255 (NCBI taxon 500485)
Biosynthetic class: PKS
Locus: AM920436.1, positions 1187590-1216347
Annotation: completeness unknown, quality questionable.

Compounds
- sorbicillin: C14H16O3, 232.1099 Da; SMILES C/C=C/C=C/C(=O)C1=CC(=C(C(=C1O)C)O)C; bioactivity: cytotoxic at 32.5 micromolar, antifungal at 50.0 micromolar; database ids pubchem:5376187

Genes, in cluster order
- Pc21g05050 (PCH_Pc21g05050, CAP95402.1; 620 aa, + strand)
- Pc21g05060 (PCH_Pc21g05060, CAP95403.1; 445 aa, - strand). predicted role: other
- Pc21g05070 (PCH_Pc21g05070, CAP95404.1; 2664 aa, - strand). predicted role: biosynthetic; domain order PKS_KS(Iterative-KS) - PKS_AT - PP-binding - cMT - NAD_binding_4
- Pc21g05080 (PCH_Pc21g05080, CAP95405.1; 2581 aa, + strand). predicted role: biosynthetic; domain order PKS_KS(Iterative-KS) - PKS_AT - PKS_DH - cMT - PKS_ER - PKS_KR - PKS_PP
- Pc21g05090 (PCH_Pc21g05090, CAP95406.1; 684 aa, - strand)
- Pc21g05100 (PCH_Pc21g05100, CAP95407.1; 522 aa, + strand). predicted role: transport
- Pc21g05110 (PCH_Pc21g05110, CAP95408.1; 471 aa, + strand). predicted role: biosynthetic, additional

References: PMID 27107123, doi:10.3390/jof8010062